Chn2 (MGI:MGI:1917243)
GO-CAM causal activity model. Organism: Mus musculus.

Annotated activities:
- Chn2 has GTPase activator activity [sequence orthology: GO_REF:0000008]
Other statements:
- Chn2 (located in synapse) [sequence orthology: GO_REF:0000008]